Causal activity model. Organism: Saccharomyces cerevisiae S288C.

Other statements:
- YDR338C (located in cellular_component) [GO_REF:0000015]

Gene products: YDR338C

Model: enabled by YDR338C Scer